Candidate Homo sapiens genes, from OCR of the figure and alias matching: FGF1, MTOR, EGF, EGFR

Caption: Potential mechanism of FGF1 and EGF action in protecting MCF-7 cells against taltobulin. Both FGF1 and EGF, upon activation of their receptors (FGFR or EGFR), protect MCF-7 cells via the MEKs/ERKs pathway, and MEK1/2 inhibition by UO126 blocks this action. However, in the case of FGF1, alternatively, protection of MCF-7 cells against taltobulin can occur through activation of the AKT/mTOR pathway, which then reactivates ERKs.
Paper: FGF1 Protects MCF-7 Cells against Taltobulin through Both the MEKs/ERKs and PI3K/AKT Signaling Pathway. Jakub Szymczyk, et al. Biomedicines. 2023 Jul;11(7):1856. PMC10376943, F4
Pathway figure: FGF1 Protects MCF-7 Cells against Taltobulin through Both the MEKs/ERKs and PI3K/AKT Signaling Pathway
